Beta-arrestin related to the oncogene WNT1 signalling
β-arrestins – scaffolds and signalling elements essential for WNT/Frizzled signalling pathways?. Gunnar Schulte, et al. Br J Pharmacol. 2010 Mar;159(5):1051-1058. PMC2839263, F1

Schematic summary of possible localization of β-arrestin related to wingless (from Drosophila) and the oncogene int-1 (WNT) signalling in cells. In unstimulated cells, β-arrestin is evenly distributed in the cytosol. When Dishevelled (DVL) is present, it co-localizes with non-membraneous DVL aggregates (A). Upon phosphorylation of DVL with casein kinase-1ε (CK1ε), β-arrestin becomes cytosolic again (B). In the presence of Frizzled (FZD), receptor tyrosine kinase RYK (RYK) and/or PAR1 β-arrestins are recruited to the plasma membrane (submembranous) (C) for further association with clathrin-coated pits upon ligand binding (D). Subsequently, the ligand-receptor-β-arrestin complex can be internalized through the endosomal pathway (E). The insert shows a mouse-embryonic fibroblast co-expressing β-arrestin-2 (green) and DVL-2 (red).

Possible Homo sapiens genes, matched automatically to the figure's text: FZD9, FZD10, WNT7A, FZD2, FZD7, DVL3, FZD4, WNT7B, FZD8, WNT1, WNT16, FZD6, WNT4, FZD1, WNT2B, WNT9B, FZD3, RYK, WNT6, WNT8B, WNT2, DVL1, DVL2, WNT3A, WNT5B, FZD5, WNT5A, WNT11, WNT8A, WNT10B, WNT10A, WNT3, WNT9A
